Nicotinate and nicotinamide metabolism in Corynebacterium striatum
Subsystem of iCstr1116FB23 (BioModels MODEL2304270004), a genome-scale metabolic model of Corynebacterium striatum. It holds 12 reactions and 11 genes.

1. NAD diphosphatase (NADDP), EC 3.6.1.22, 3.6.1.9
   H2O + Nicotinamide adenine dinucleotide => AMP + 2 H+ + NMN  (default)
   Genes: I6I73_02180 or I6I73_04090

2. Nicotinamide-nucleotide adenylyltransferase (NMNAT), EC 2.7.7.1, 2.7.7.18
   ATP + H+ + NMN => Nicotinamide adenine dinucleotide + Diphosphate  (default)
   Genes: I6I73_10785

3. Nicotinamide-nucleotide amidase (NMNDA), EC 3.5.1.42
   H2O + NMN => Ammonium + Nicotinate D-ribonucleotide  (default)
   Genes: I6I73_00045

4. Nicotinate-nucleotide adenylyltransferase (NNATr), EC 2.7.7.1, 2.7.7.18
   ATP + H+ + Nicotinate D-ribonucleotide <=> Deamino-NAD+ + Diphosphate  (default)
   Genes: I6I73_10785

5. Deamino-NAD+ nucleotidohydrolase (DNADDP), EC 3.6.1.22, 3.6.1.9
   Deamino-NAD+ + H2O => AMP + 2 H+ + Nicotinate D-ribonucleotide  (default)
   Genes: I6I73_04090

6. NAD synthase (nh3) (NADS1), EC 6.3.1.5, 6.3.5.1
   ATP + Deamino-NAD+ + Ammonium => AMP + H+ + Nicotinamide adenine dinucleotide + Diphosphate  (default)
   Genes: I6I73_09985

7. Nicotinamide ribonucleotide phosphohydrolase (NMNHYD), EC 3.1.3.-, 3.1.3.5
   H2O + NMN => Phosphate + N Ribosylnicotinamide  (default)

8. NAD kinase (NADK), EC 2.7.1.23
   ATP + Nicotinamide adenine dinucleotide => ADP + H+ + Nicotinamide adenine dinucleotide phosphate  (default)
   Genes: I6I73_01100

9. Nicotinamidase (NNAM), EC 3.5.1.19
   H2O + Nicotinamide => Nicotinate + Ammonium  (default)
   Genes: I6I73_10210

10. Nucleotide phosphatase (NP1), EC 2.4.2.1
   H+ + Nicotinate + Alpha-D-Ribose 1-phosphate => Nicotinate D-ribonucleoside + Phosphate  (default)

11. Succinate-semialdehyde dehydrogenase (NAD) (SSALx), EC 1.2.1.16, 1.2.1.24
   H2O + Nicotinamide adenine dinucleotide + Succinic semialdehyde => 2 H+ + Nicotinamide adenine dinucleotide - reduced + Succinate  (default)
   Genes: I6I73_08075 or I6I73_02965 or I6I73_04360 or I6I73_04370

12. Succinate-semialdehyde dehydrogenase (NADP) (SSALy), EC 1.2.1.16, 1.2.1.79
   H2O + Nicotinamide adenine dinucleotide phosphate + Succinic semialdehyde => 2 H+ + Nicotinamide adenine dinucleotide phosphate - reduced + Succinate  (default)
   Genes: I6I73_08075 or I6I73_02965 or I6I73_04360 or I6I73_04370

Genes: I6I73_04090, I6I73_02180, I6I73_01100, I6I73_09985, I6I73_10785, I6I73_00045, I6I73_10210, I6I73_08075, I6I73_02965, I6I73_04360, I6I73_04370